An enzyme

## Reaction
  S-adenosyl-L-methionine + apigenin = S-adenosyl-L-homocysteine + acacetin

## Reactions in KEGG
  S-Adenosyl-L-methionine + Apigenin <=> S-Adenosyl-L-homocysteine + Acacetin (R03571)

## Substrates
  S-adenosyl-L-methionine; apigenin

## Products
  S-adenosyl-L-homocysteine; acacetin

## Pathways
  Flavone and flavonol biosynthesis (map00944)

The enzyme described above: apigenin 4'-O-methyltransferase
EC 2.1.1.75
Class: Transferases > Transferring one-carbon groups > Methyltransferases
Systematic name: S-adenosyl-L-methionine:apigenin 4'-O-methyltransferase
Also called: flavonoid O-methyltransferase; flavonoid methyltransferase; S-adenosyl-L-methionine:5,7,4'-trihydroxyflavone 4'-O-methyltransferase

## Comment
  Converts apigenin into acacetin. Naringenin can also act as an acceptor, but more slowly.

## History
  EC 2.1.1.75 created 1984

## References
  Kuroki G and Poulton JE. The para-O-methylation of apigenin to acacetin by cell-free extracts of Robinia pseudoacacia L. Z Naturforsch C: Biosci 36:916-920 (1981)
